Pathway: selenocysteinyl-tRNA(Sec) biosynthesis
Organism: Aromatoleum aromaticum (strain DSM 19018 / LMG 30748 / EbN1) (Azoarcus sp. (strain EbN1))

Class: Aminoacyl-tRNA biosynthesis

Sub-pathway: L-seryl-tRNA(Sec) from L-serine and tRNA(Sec)
Step 1 of 1: Serine--tRNA ligase, gene serS (AZOSEA39910), UniProt Q5NXU8, EC 6.1.1.11
  tRNA(Ser) + L-serine + ATP = L-seryl-tRNA(Ser) + AMP + diphosphate + H(+) [RHEA:12292]
  tRNA(Sec) + L-serine + ATP = L-seryl-tRNA(Sec) + AMP + diphosphate + H(+) [RHEA:42580]
  Location: Cytoplasm
  Evidence for the pathway: by sequence model
